Pathway: (R)-pantothenate biosynthesis
Organism: Salmonella schwarzengrund (strain CVM19633)

Class: Cofactor biosynthesis

Sub-pathway: beta-alanine from L-aspartate
Step 1 of 1: Aspartate 1-decarboxylase, gene panD (SeSA_A0200), UniProt B4TXN2, EC 4.1.1.11
  L-aspartate + H(+) = beta-alanine + CO2 [RHEA:19497]
  Cofactors: pyruvate
  Location: Cytoplasm
  Function: Catalyzes the pyruvoyl-dependent decarboxylation of aspartate to produce beta-alanine.
  Evidence for the pathway: by sequence model

Sub-pathway: (R)-pantothenate from (R)-pantoate and beta-alanine
Step 1 of 1: Pantothenate synthetase, gene panC (SeSA_A0201), UniProt B4TXN3, EC 6.3.2.1
  (R)-pantoate + beta-alanine + ATP = (R)-pantothenate + AMP + diphosphate + H(+) [RHEA:10912]
  Location: Cytoplasm
  Evidence for the pathway: by sequence model
